NigD, Cytochrome P450 (MITE MITE0000448; uniprot UPI00006C98E2, genpept ABC84463.1)

Organism: Streptomyces violaceusniger
Cluster: nigericin (MIBiG BGC0000114)
Cofactors: Heme, Fe

Reaction 1: hydroxylation. The last step in the biosynthesis of nigericin is the hydroxylation of the 30th carbon by NigD
  COC1CC(CC2CCC(C)C(C(C)C(=O)O)O2)OC2(OC(C)(C3CCC(C)(C4OC(C5OC(C)(O)C(C)CC5C)CC4C)O3)CC2C)C1C => COC1CC(CC2CCC(C)C(C(C)C(=O)O)O2)OC2(OC(C)(C3CCC(C)(C4OC(C5OC(O)(CO)C(C)CC5C)CC4C)O3)CC2C)C1C (An inhibitor of cytochrome P450 mono-oxygenases led to the accumulation of grisorixin (C-30-dehydroxylnigericin) and overexpression of nigD variant (mimicking demalonylation) increases nigericin production.)
  reaction SMARTS: [#6:2](-[#6:3])(-[#6:4](-[#8:5])=[#8:6])-[#6:7]1-[#8:9]-[#6:10](-[#6:11]-[#6:12]2-[#6:13]-[#6:14](-[#8:15]-[#6])-[#6:16](-[#6:17])-[#6:18]3(-[#8:19]-[#6:20](-[#6:21])(-[#6:25]4-[#6:27]-[#6:28]-[#6:29](-[#6:30])(-[#6:32]5-[#8:34]-[#6:35](-[#6:40]6-[#8:42]-[#6:43](-[#8:44])(-[#6:45])-[#6:46](-[#6:47])-[#6:48]-[#6:49]-6-[#6:50])-[#6:37]-[#6:38]-5-[#6:39])-[#8:31]-4)-[#6:22]-[#6:23]-3-[#6:24])-[#8:51]-2)-[#6:52]-[#6:53]-[#6:54]-1-[#6:55]>>[#6:2](-[#6:3])(-[#6:4](-[#8:5])=[#8:6])-[#6:7]1-[#8:9]-[#6:10](-[#6:11]-[#6:12]2-[#6:13]-[#6:14](-[#8:15]-[#6])-[#6:16](-[#6:17])-[#6:18]3(-[#8:19]-[#6:20](-[#6:21])(-[#6:25]4-[#6:27]-[#6:28]-[#6:29](-[#6:30])(-[#6:32]5-[#8:34]-[#6:35](-[#6:40]6-[#8:42]-[#6:43](-[#8:44])(-[#6:45]-[#8])-[#6:46](-[#6:47])-[#6:48]-[#6:49]-6-[#6:50])-[#6:37]-[#6:38]-5-[#6:39])-[#8:31]-4)-[#6:22]-[#6:23]-3-[#6:24])-[#8:51]-2)-[#6:52]-[#6:53]-[#6:54]-1-[#6:55]
  evidence: Inference from genomic data and chemical structure, In vitro assay, Site-directed mutagenesis; doi:10.1016/j.chembiol.2007.05.011, doi:10.1021/acs.jafc.5c12869, doi:10.1016/j.nbt.2025.02.002

References: doi:10.1016/j.chembiol.2007.05.011, doi:10.1021/acs.jafc.5c12869